Ortholog: c-di-GMP-specific phosphodiesterase
KEGG ortholog K13245
Symbol: pdeA
EC: 3.1.4.52

## Reactions catalysed
* 3',5'-Cyclic diGMP + H2O <=> 5'-Phosphoguanylyl(3'->5')guanosine (R08991)

## Pathways
* Cell cycle - Caulobacter (map04112)

## Functional classification
* Enzymes > 3. Hydrolases > 3.1  Acting on ester bonds > 3.1.4  Phosphoric-diester hydrolases > 3.1.4.52  cyclic-guanylate-specific phosphodiesterase

## Cross-references
* COG: COG2199 COG2200
* GO: 0071111

## References
* Christen M et al. Identification and characterization of a cyclic di-GMP-specific phosphodiesterase and its allosteric control by GTP. J Biol Chem 280:30829-37 (2005) doi:10.1074/jbc.M504429200
* Jenal U. The role of proteolysis in the Caulobacter crescentus cell cycle and development. Res Microbiol 160:687-95 (2009) PMID:19781638 [Caulobacter]
